MNXR134284: reaction in the MetaNetX namespace

Reaction: H(+) + nicotinate + glycine = N-nicotinoylglycine + H2O
Mass and charge balanced.
Compounds:
- H(+) (MNXM1; mnx:PROTON), H, charge 1, SMILES [H+]
- nicotinate (MNXM274; chebi:32544), C6H4NO2, charge -1, SMILES O=C([O-])C1=CN=CC=C1
- glycine (MNXM29; chebi:57305), C2H5NO2, charge 0, SMILES [NH3+]CC(=O)[O-]
- N-nicotinoylglycine (MNXM8921; chebi:7563), C8H8N2O3, charge 0, SMILES O=C(O)CNC(=O)C1=CN=CC=C1
- H2O (WATER; mnx:WATER), H2O, charge 0, SMILES [H]O[H]

The same reaction in each source database:
- ModelSEED rxn01264: Glycine + Niacin = H2O + Nicotinurate
